# ATRAID, all-trans retinoic acid-induced differentiation factor (Homo sapiens)

Lipid-related gene in the LIPID MAPS Proteome Database (LMP012358). Gene ID 51374. UniProt Q6UW56.

Synonyms: p18; APR3; APR-3; APR--3; PRO240; C2orf28; HSPC013;
Map Location: 2p23.3
Summary: This gene is thought to be involved in apoptosis, and may also be involved in hematopoietic development and differentiation. The use of alternative splice sites and promotors result in multiple transcript variants encoding different isoforms.[provided by RefSeq, Dec 2009]
GO process: cell differentiation (IEA); negative regulation of cyclin catabolic process (IDA); negative regulation of osteoblast proliferation (IDA); positive regulation of bone mineralization (IDA); positive regulation of osteoblast differentiation (IDA); regulation of gene expression (IDA)
GO component: integral component of membrane (IEA); nuclear envelope (IDA); perinuclear region of cytoplasm (IDA); plasma membrane (IEA)
Domains: EGF-like, conserved site; Epidermal growth factor-like domain